Relations of Homo sapiens BAGE in Comparative Toxicogenomics Database, through Pathway Commons

BAGE is affected by aflatoxin B1 [PMID 27153756]; benzo[a]pyrene [PMID 20064835, 21871943, 26238291]; benzo[a]pyrene diol epoxide I [PMID 26238291]; cadmium atom [PMID 35301059]; copper(II) sulfate [PMID 19549813]; formaldehyde [PMID 23649840]; valproic acid [PMID 29154799].